Organism: Haloquadratum walsbyi (strain DSM 16790 / HBSQ001)

Sub-pathway: dUMP from dCTP (dUTP route)
Step 1 of 2: dCTP deaminase, gene dcd (HQ_1278A), UniProt Q18KN9, EC 3.5.4.13
  dCTP + H2O + H(+) = dUTP + NH4(+) [RHEA:22680]
  Function: Catalyzes the deamination of dCTP to dUTP.
  Evidence for the pathway: by sequence model

Pathway: dUMP biosynthesis (pyrimidine metabolism) in Haloquadratum walsbyi (strain DSM 16790 / HBSQ001).
